MNXR106244: Prostaglandin-d1 exchange

Reaction: prostaglandin D1 (MNXM740252) [side 1] = prostaglandin D1 (MNXM740252) [side 2]
Mass and charge balanced. Transport between compartments.
Compounds:
- prostaglandin D1 (MNXM740252; chebi:79010), C20H33O5, charge -1, SMILES CCCCC[C@H](O)/C=C/[C@H]1C(=O)C[C@H](O)[C@@H]1CCCCCCC(=O)[O-]

The same reaction in each source database:
- BiGG EX_HC02208_e (Prostaglandin-d1 exchange): Prostaglandin-d1 [model boundary] = Prostaglandin-d1 [extracellular]
- BiGG r2360 (Organic anion transporter 5 Utilized transport): Prostaglandin-d1 [cytosol] = Prostaglandin-d1 [extracellular]
- VMH r2360: prostaglandin-d1 [extracellular] => prostaglandin-d1 [cytosol]
